Pathway: UDP-N-acetyl-alpha-D-glucosamine biosynthesis
Organism: Aliivibrio fischeri (strain ATCC 700601 / ES114) (Vibrio fischeri)

Class: Nucleotide-sugar biosynthesis

Sub-pathway: N-acetyl-alpha-D-glucosamine 1-phosphate from alpha-D-glucosamine 6-phosphate (route II)
Step 2 of 2: Bifunctional protein GlmU, gene glmU (VF_2562), UniProt Q5E1N9, EC 2.7.7.23, 2.3.1.157
  alpha-D-glucosamine 1-phosphate + acetyl-CoA = N-acetyl-alpha-D-glucosamine 1-phosphate + CoA + H(+) [RHEA:13725]
  N-acetyl-alpha-D-glucosamine 1-phosphate + UTP + H(+) = UDP-N-acetyl-alpha-D-glucosamine + diphosphate [RHEA:13509]
  Cofactors: Mg(2+)
  Location: Cytoplasm
  Function: Catalyzes the last two sequential reactions in the de novo biosynthetic pathway for UDP-N-acetylglucosamine (UDP-GlcNAc). The C-terminal domain catalyzes the transfer of acetyl group from acetyl coenzyme A to glucosamine-1-phosphate (GlcN-1-P) to produce N-acetylglucosamine-1-phosphate (GlcNAc-1-P), which is converted into UDP-GlcNAc by the transfer of uridine 5-monophosphate (from uridine 5-triphosphate), a reaction catalyzed by the N-terminal domain.
  Evidence for the pathway: by sequence model

Sub-pathway: UDP-N-acetyl-alpha-D-glucosamine from N-acetyl-alpha-D-glucosamine 1-phosphate
Step 1 of 1: Bifunctional protein GlmU, gene glmU (VF_2562), UniProt Q5E1N9, EC 2.7.7.23, 2.3.1.157
  alpha-D-glucosamine 1-phosphate + acetyl-CoA = N-acetyl-alpha-D-glucosamine 1-phosphate + CoA + H(+) [RHEA:13725]
  N-acetyl-alpha-D-glucosamine 1-phosphate + UTP + H(+) = UDP-N-acetyl-alpha-D-glucosamine + diphosphate [RHEA:13509]
  Cofactors: Mg(2+)
  Location: Cytoplasm
  Evidence for the pathway: by sequence model
